Text mining of the figure suggests these Homo sapiens genes: ALDH3B1, ALDH5A1, ADH7, ALDH1A3, ALDH9A1, ADH1B, ALDH2, ADHFE1, ALDH1A1, ADH5, ALDH7A1, ALDH3A1, ALDH1A2, ADH6, ALDH3A2, ADH4, ADH1A, ADH1C

Caption: Primary metabolic pathway for the elimination of alcohol. The vast amount of ethanol consumed by mammals is metabolized in a two-step process in the liver. Alcohol is first converted to the intermediate product, acetaldehyde, by the enzyme alcohol dehydrogenase (ADH), which in turn is converted to acetate by the enzyme aldehyde dehydrogenase (ALDH) ‥
Paper: The End of Behavioral Genetics?. Matt McGue. Xin Li Xue Bao. ;40(10):1073-1087. PMC2805094, F5
Pathway figure: Primary metabolic pathway for the elimination of alcohol
